p53-dependent cell death pathway
Impact of RUNX2 on drug-resistant human pancreatic cancer cells with p53 mutations. Toshinori Ozaki, et al. BMC Cancer. 2018;18:309. PMC5861661, F1

p53-dependent cell death pathway. Upon DNA damage, p53 becomes activated through ATM-mediated phosphorylation, and transactivates pro-arrest p21WAF1 and/or 14-3-3σ as well as pro-apoptotic BAX, NOXA, PUMA and/or p53AIP1. The accumulation of these small mitochondrial proteins promotes mitochondria dysfunction followed by caspase-3 activation, and then cells undergo cell death

Candidate Homo sapiens genes, from OCR of the figure and alias matching: ATM, BAX, MDM2
